Relations of Homo sapiens EMCN in Comparative Toxicogenomics Database, through Pathway Commons

EMCN is affected by 2,2',5,5'-tetrachlorobiphenyl [PMID 36804509]; Arsenic Trioxide [PMID 26705709]; FR900359 [PMID 37730182]; benzo[a]pyrene [PMID 27901495]; bisphenol A [PMID 31601247]; cadmium atom [PMID 35301059]; cobalt dichloride [PMID 19320972]; fulvestrant [PMID 31601247]; nickel atom [PMID 24768652, 25583101]; polychlorobiphenyl [PMID 21334430]; trichostatin A [PMID 26705709]; triclosan [PMID 30510588]; valproic acid [PMID 17292431, 25979313]; warfarin [PMID 26206560].